A tailoring enzyme of natural product biosynthesis.

Previously referenced retired MIBiG ID BGC0003093.

Reaction 1: other
  CC1=CC(=O)C(C(=O)c2c(O)cccc2O)=C(CO)[C@@H]1O => C[C@@H]1CC(=O)C(C(=O)c2c(O)cccc2O)=C(CO)C1=O [intermediate]
  reaction SMARTS: [#6:4]-[#6:3]-1=[#6:5]-[#6:6](=[O:7])-[#6:8](-[#6:9](=[O:10])-[c:11]2[c:12](-[#8:13])[c:14][c:15][c:16][c:17]2-[#8:18])=[#6:19](-[#6:20]-[#8:21])-[#6@@H:1]-1-[#8:2]>>[#6:1]-[#6@@H:2]-1-[#6:3]-[#6:4](=[O:5])-[#6:6](-[#6:7](=[O:8])-[c:9]2[c:10](-[#8:11])[c:12][c:13][c:14][c:15]2-[#8:16])=[#6:17](-[#6:18]-[#8:19])-[#6:20]-1=[O:21]
  evidence: Heterologous expression; doi:10.1021/acs.orglett.2c01050

References: doi:10.1021/acs.orglett.2c01050

The enzyme is PhoN, Isomerase (MITE MITE0000165; genpept UPG58743.1).